MNXR184353: peroxisome-assembly ATPase

Reaction: H(+) [side 1] + ADP [side 1] + General-Protein-Substrates [side 2] + phosphate [side 1] = ATP [side 1] + General-Protein-Substrates [side 1] + H2O [side 1]
Mass and charge balanced. Transport between compartments.
EC numbers: 3.6.4.7 (peroxisome-assembly ATPase); 7.4.2.c; 7.4.2.d; 7.4.2.h

The same reaction in each source database:
- ModelSEED rxn41991: H2O [inside] + ATP [inside] + General-Protein-Substrates [inside] = ADP [inside] + Phosphate [inside] + H+ [inside] + General-Protein-Substrates [outside]
